Probable D,D-dipeptide transport ATP-binding protein ddpF (ddpF, b1483, UniProt P77622)

Organism: Escherichia coli K-12 MG1655
Location: Cell inner membrane; Peripheral membrane protein (Potential)
General function: Involved in nucleotide binding
Specific function: Part of the ABC transporter complex ddpABCDF, which is probably involved in D,D-dipeptide transport. Probably responsible for energy coupling to the transport system

Metabolites
Adenosine triphosphate; ADP; D-Alanyl-D-alanine; Hydrogen ion; Phosphate; Water

Gene Ontology
Function: adenyl nucleotide binding; adenyl ribonucleotide binding; ATP binding; ATPase activity; binding; catalytic activity; hydrolase activity; hydrolase activity, acting on acid anhydrides; hydrolase activity, acting on acid anhydrides, in phosphorus-containing anhydrides; nucleoside binding; nucleoside-triphosphatase activity; nucleotide binding; peptide transporter activity; purine nucleoside binding; pyrophosphatase activity; substrate-specific transporter activity; transporter activity
Process: establishment of localization; peptide transport; transport

References
PMID 9097039, PMID 9278503, PMID 16738553, PMID 9751644, PMID 10500118